Text mining of the figure suggests these Homo sapiens genes: C1S, C1R, MASP2, C2

Caption: Multiple-hit hypothesis of complement activation. SARS-CoV-2 infection leads to activation of the complement cascade through all three known pathways - classical, lectin, and alternative. The classical pathway is activated by binding of the C1 complex with antigen-antibody (Ag-Ab) complexes. The robust formation and continued presence of Ag-Ab complexes may act as a driver of complement activation in the setting of patient with multisystem inflammatory syndrome in children (MIS-C). SARS-CoV-2 N protein is thought to interact with the MASP2-MBL complex leading to activation of the lectin pathway. SARS-CoV-2 S protein interacts and activates the C3 within the alternative pathway., All 3 pathways converge with the production of C3 and C5 convertases and ultimately the cleavage and production of both C3a and C5a, which are anaphylatoxins, and C5b, leading to the development of the membrane attach complex (MAC). C3a and C5a propagate inflammation by recruiting neutrophils and monocytes/macrophages, which release proinflammatory cytokines, leading to damage to surrounding tissue and endothelium. Additionally, in the setting of complement-mediated thrombotic microangiopathy (CM-TMA), the MAC is thought to lead to endothelial damage by forming in the membrane of endothelial cells, endotheliitis, and the formation of microthrombi., In our patient series, there was likely additional activation of the complement system in the setting of sickle cell disease (patients 1 and 2) or autoimmune hemolytic anemia due to free heme that is known to interact with C3 (alternative pathway), which lead to increased due to free heme that is known to cause C3 (alternative pathway) hydrolysis with production of downstream complement (C3a, C3b, C5a, C5b). Patient 3 was day +45 after hematopoietic cell transplant and on a calcineurin inhibitor for graft-versus-host disease prophylaxis that is known to lead to increased complement activation through the alternative pathway., An additional risk factor that was unknown in our patients could be the presence of complement mutations leading to issues with homeostatic balance of complement activity. The mechanism of action of eculizumab is the binding of C5, thereby preventing the formation of C5a and the MAC preventing downstream effects. All patients in this series either showed evidence of or had presumed increased level of MAC with clinical response with initiation of eculizumab.
Paper: The successful use of eculizumab for treatment of thrombotic microangiopathy in pediatric acute SARS-CoV2 infection and multisystem inflammatory syndrome in children. Tarun Aurora, et al. Haematologica. 2022 Oct 1;107(10):2517-2522. PMC9521228, F2
Pathway figure: Successful use of eculizumab for treatment of thrombotic microangiopathy in pediatric acute SARS-CoV2 infection and multisystem inflammatory syndrome in children
